3,8,9-trihydroxy-urolithin (cpd34783) in ModelSEED biochemistry

formula C13H8O5, charge 0, mass 244.203; SMILES O=c1oc2cc(O)ccc2c2cc(O)c(O)cc12; InChIKey HHXMEXZVPJFAIJ-UHFFFAOYSA-N

Synonyms: urolithin C

MetaCyc CPD-20709

Formed in:
- Donor-H2 + 3,8,9,10-tetrahydroxy-urolithin <=> H2O + Acceptor + 3,8,9-trihydroxy-urolithin (rxn48014)
Consumed in:
- Donor-H2 + 3,8,9-trihydroxy-urolithin <=> H2O + Acceptor + 3,8-dihydroxy-urolithin (rxn43411)
- Donor-H2 + 3,8,9-trihydroxy-urolithin <=> H2O + Acceptor + 3,9-dihydroxy-urolithin (rxn45739)